Model for glimepiride absorption in the small intestine (SBML model, repository matthiaskoenig/sbmlutils)

Model for glimepiride absorption
100% fraction absorbed
reabsorption of glimepiride metabolites into the intestinal lumen (not biliary)
40% of the dose as metabolites in feces
The content of this model has been carefully created in a manual research effort. This file has been created by Matthias König using sbmlutils. For questions contact [e-mail removed]. Copyright © 2025 Matthias König.
This work is licensed under a Creative Commons Attribution 4.0 International License.
Redistribution and use of any part of this model, with or without modification, are permitted provided that the following conditions are met:
Redistributions of this SBML file must retain the above copyright notice, this list of conditions and the following disclaimer.
Redistributions in a different form must reproduce the above copyright notice, this list of conditions and the following disclaimer in the documentation and/or other materials provided with the distribution.

Compartments: plasma (size 1) NCIT:C13356, BTO:0000131; intestinal lumen (inner part of intestine) (size 1) FMA:14586; feces (size 1) FMA:64183, NCIT:C13234; stomach (size 1) FMA:7148, NCIT:C12391

Species
- glimepiride (stomach): symbol gli_stomach; in stomach; initial 0; fixed; CHEBI:5383; NCIT:C29073; PubChem 3476
- glimepiride (intestines): symbol gli_lumen; in intestinal lumen (inner part of intestine); initial 0; CHEBI:5383; NCIT:C29073; PubChem 3476
- glimepiride (plasma): symbol gli_ext; in plasma; initial 0; CHEBI:5383; NCIT:C29073; PubChem 3476
- M1 (plasma): symbol m1_ext; in plasma; initial 0; CHEBI:180533; PubChem 130939
- M2 (plasma): symbol m2_ext; in plasma; initial 0; PubChem 10075365
- M1 (intestines): symbol m1_lumen; in intestinal lumen (inner part of intestine); initial 0; CHEBI:180533; PubChem 130939
- M2 (intestines): symbol m2_lumen; in intestinal lumen (inner part of intestine); initial 0; PubChem 10075365
- M1 (feces): symbol m1_feces; in feces; initial 0; CHEBI:180533; PubChem 130939
- M2 (feces): symbol m2_feces; in feces; initial 0; PubChem 10075365

Reactions
1. absorption glimepiride: glimepiride (intestines) => glimepiride (plasma)
   rate = f_absorption * GLIABS_k * Vlumen * gli_lumen
   Due to 100% fraction absorbed no process for excretion of gli in feces is added.
2. reabsorption M1: M1 (plasma) => M1 (intestines)
   rate = MREABS_k * m1_ext * Vlumen
3. reabsorption M2: M2 (plasma) => M2 (intestines)
   rate = MREABS_k * m2_ext * Vlumen
4. excretion M1: M1 (intestines) => M1 (feces)
   rate = MEXC_k * m1_lumen * Vlumen
   Assumption: same rate for M1 and M2.
5. excretion M2: M2 (intestines) => M2 (feces)
   rate = MEXC_k * m2_lumen * Vlumen
   Assumption: same rate for M1 and M2.
6. dissolution glimepiride (biochemical reaction): glimepiride (stomach) => glimepiride (intestines)
   rate = Ka_dis_gli / 60 * PODOSE_gli / Mr_gli
   Swallowing, dissolution of tablet, and transport into intestine. Overall process describing the rates of this processes.

Rules and equations
- mtot_feces = m1_feces + m2_feces
- d(PODOSE_gli)/dt = (-dissolution_gli) * Mr_gli

Parameters
GLIABS_k (rate of glimepiride absorption) = 0.0159008 1/min; f_absorption (scaling factor for absorption rate) = 1; MREABS_k (rate constant for M1 and M2 reabsorption from plasma to intestine) = 0.0159202 1/min; MEXC_k (rate feces excretion of M1 and M2) = 0.00017193 1/min; PODOSE_gli (oral dose glimepiride [mg]) = 0 mg; Ka_dis_gli (Ka_dis [1/hr] dissolution glimepiride) = 2 1/hr; Mr_gli (Molecular weight glimepiride [g/mole]) = 490.616 g/mole